Ilf3 (MGI:MGI:1339973)
GO-CAM causal activity model. Organism: Mus musculus.

Annotated activities:
- Ilf3 has DNA binding [author statement supported by traceable reference: PMID 11804788]
- Ilf3 has methyltransferase regulator activity; input Prmt1 [sequence orthology: PMID 10749851]
Other statements:
- Ilf3 (located in nucleus) [sequence orthology: PMID 10749851]